ITGB4 (integrin, beta 4)
Signalling relations curated in SPIKE. Organism: Homo sapiens.

Member of: alpha6beta4 integrin (complex); Integrins, beta (family)
Upstream: CASP3 inhibits (-) ITGB4 by proteolytic processing [Werner 2007, PMID 17178732]
Upstream: CASP7 inhibits (-) ITGB4 by proteolytic processing [Werner 2007, PMID 17178732]
Upstream: MIR204 inhibits (-) ITGB4. Real-Time RT-PCR [Lee 2010, PMID 20369013]
Interacts with: YES1 [PMID 11684709]; ERBB2 (IP) [PMID 16713569]; PLEC (IP) [PMID 9531560, 16713569]; ATXN1 (IP) [PMID 16713569]; COL17A1 (IP) [PMID 9660880, 16713569]; EIF6 (IP) [PMID 16713569]; ALOX12 (IP) [PMID 16713569]; DST (IP) [PMID 16713569]; ERBIN (IP) [PMID 16713569]; MET [PMID 11733063]; SHC1 [PMID 9171350]; SREBF2 (Y2H) [PMID 20936779]; FLNA [PMID 15225631]; FYN [PMID 11684709]; GRB2 (IP) [PMID 16713569]; VIM [PMID 12441134]; ITGA6 [PMID 9660880]